A biochemical reaction

Equation:
Perillic acid + CoA + ATP <=> Perillyl-CoA + H2O + ADP + Orthophosphate

Compounds:
  H2O (C00001, H2O)
  ATP (C00002, C10H16N5O13P3)
  ADP (C00008, C10H15N5O10P2)
  Orthophosphate (C00009, H3PO4)
  CoA (C00010, C21H36N7O16P3S)
  Perillic acid (C11924, C10H14O2)
  Perillyl-CoA (C11929, C31H48N7O17P3S)

Substrate-product pairs:
  ATP / ADP (RC00002)
  CoA / Perillyl-CoA (RC00004)
  Perillic acid / Perillyl-CoA (RC00280)

Pathways:
  Limonene degradation (map00903)

This reaction is perillic acid:CoA ligase (ADP-forming).
KEGG reaction R06367

Enzymes:
  (EC 6.2.1.-)

Comment:
  perillyl-CoA synthetase
  see R06368
